EC 3.4.21.1: chymotrypsin (BRENDA) (part 4 of 11)
Reaction: Preferential cleavage: Tyr-/-, Trp-/-, Phe-/-, Leu-/-

Inhibitors (-) (continued):
- 1,2-propanediol (residual activity of bovine pancreatic alpha-chymotrypsin is studied in water/1,2-propanediol mixtures in the entire range of water content at 25°C. The degree of stabilization/ destabilization of alpha-chymotrypsin depends strongly on the water content in organic solvent. At high water content, the residual activity values are higher than 100%. At low water content, the residual catalytic activity is about 90-95%, compared with that observed after incubation in pure water); Bos taurus [Komissarov 2017]
- 2,2'-[[(1-[[(benzyloxy)carbonyl]amino]-2-phenylethyl)phosphoryl]bis(oxybenzene-4,1-diyl)]diacetic acid (one of the most potent inhibitors of chymotrypsin within phosphonic analogs of phenylalanine); Bos taurus [Pietrusewicz 2009]
- 2,2'-[[(1-[[1-(tert-butoxycarbonyl)-L-prolyl]amino]-3-methylbutyl)phosphoryl]bis(oxybenzene-3,1-diyl)]diacetic acid; Bos taurus [Pietrusewicz 2009]
- 2,3-dichlorophenyl-6-(chloromethyl)-2-oxo-2H-1-benzopyran-3-carboxylate; Bos taurus [Pochet 2000]
- 2,5-dichlorophenyl-6-(chloromethyl)-2-oxo-2H-1-benzopyran-3-carboxylate; Bos taurus [Pochet 2000]
- 2-(2,6-difluorophenyl)-4H-3,1-benzoxazin-4-one (non-competitive inhibition); Bos taurus [Marasini 2017]
- 2-(2,6-dimethoxyphenyl)-4H-3,1-benzoxazin-4-one (mixed-type inhibition); Bos taurus [Marasini 2017]
- 2-(2-bromophenyl)-4H-3,1-benzoxazin-4-one (competitive inhibition); Bos taurus [Marasini 2017]
- 2-(2-fluorophenyl)-4H-3,1-benzoxazin-4-one (mixed-type inhibition); Bos taurus [Marasini 2017]
- 2-(2-methoxyphenyl)-4H-3,1-benzoxazin-4-one (non-competitive inhibition); Bos taurus [Marasini 2017]
- 2-(2-methylphenyl)-4H-3,1-benzoxazin-4-one (competitive inhibition); Bos taurus [Marasini 2017]
- 2-(2-nitrophenyl)-4H-3,1-benzoxazin-4-one (non-competitive inhibition); Bos taurus [Marasini 2017]
- 2-(2-thienyl)-4H-3,1-benzoxazin-4-one (competitive inhibition); Bos taurus [Marasini 2017]
- 2-(3,4,5-trimethoxyphenyl)-4H-3,1-benzoxazin-4-one (non-competitive inhibition); Bos taurus [Marasini 2017]
- 2-(3-bromophenyl)-4H-3,1-benzoxazin-4-one (non-competitive inhibition); Bos taurus [Marasini 2017]
- 2-(3-bromophenyl)-7-nitro-4H-3,1-benzoxazin-4-one (non-competitive inhibition); Bos taurus [Marasini 2017]
- 2-(3-chlorophenyl)-4H-3,1-benzoxazin-4-one (mixed-type inhibition); Bos taurus [Marasini 2017]
- 2-(3-chlorophenyl)-7-methyl-4H-3,1-benzoxazin-4-one (non-competitive inhibition); Bos taurus [Marasini 2017]
- 2-(3-fluorophenyl)-4H-3,1-benzoxazin-4-one (mixed-type inhibition); Bos taurus [Marasini 2017]
- 2-(3-methylphenyl)-4H-3,1-benzoxazin-4-one (competitive inhibition); Bos taurus [Marasini 2017]
- 2-(3-methylphenyl)-7-nitro-4H-3,1-benzoxazin-4-one (competitive inhibition); Bos taurus [Marasini 2017]
- 2-(3-nitrophenyl)-4H-3,1-benzoxazin-4-one (non-competitive inhibition); Bos taurus [Marasini 2017]
- 2-(4-bromophenyl)-4H-3,1-benzoxazin-4-one (non-competitive inhibition); Bos taurus [Marasini 2017]
- 2-(4-fluorophenyl)-4H-3,1-benzoxazin-4-one (non-competitive inhibition); Bos taurus [Marasini 2017]
- 2-(4-methoxyphenyl)-4H-3,1-benzoxazin-4-one (non-competitive inhibition); Bos taurus [Marasini 2017]
- 2-(4-methylphenyl)-4H-3,1-benzoxazin-4-one (mixed-type inhibition); Bos taurus [Marasini 2017]
- 2-(4-nitrophenyl)-4H-3,1-benzoxazin-4-one (non-competitive inhibition); Bos taurus [Marasini 2017]
- 2-hydroxymethyl-1-(2-phenylethanecarbonyl)pyrrole (0.0125 mg/ml, 10% inhibition); Bos taurus [Abell 2001]
- 2-hydroxymethyl-1-(2-phenylethansulfonyl)pyrrole (0.0125 mg/ml, 15% inhibition); Bos taurus [Abell 2001]
- 2-hydroxymethyl-1-(2-phenylethenylsulfonyl)pyrrole (0.0125 mg/ml, 15% inhibition); Bos taurus [Abell 2001]
- 2-hydroxymethyl-1-(N-phthalyl-L-leucine)pyrrole (0.0125 mg/ml, 10% inhibition); Bos taurus [Abell 2001]
- 2-hydroxymethyl-1-(phenylsulfonyl)pyrrole (0.053 mM, 20% inhibition); Bos taurus [Abell 2001]
- 2-mercaptoethanol; Gadus morhua [Asgeirsson 1991]
- 2-nitrophenyl-6-(chloromethyl)-2-oxo-2H-1-benzopyran-3-carboxylate; Bos taurus [Pochet 2000]
- 2-oxo-2-(1,2,7,8-tetradehydro-5,6-dihydro-4-benzazecin-4(3H)-yl)ethyl N-(tert-butoxycarbonyl)-L-phenylalaninate (enediyne-amino acid conjugate, competitive inhibitor); Bos taurus [Dutta 2009]
- 2-oxo-2-(piperidin-1-yl)ethyl N-(tert-butoxycarbonyl)-L-phenylalaninate (piperidine amino acid conjugate, exhibits lesser inhibitory activity compared to the enediyne-peptide conjugates); Bos taurus [Dutta 2009]
- 2-oxo-2-[(5Z)-3,4,7,8-tetradehydro-9,10-dihydroazecin-1(2H)-yl]ethyl N-(tert-butoxycarbonyl)-L-phenylalaninate (enediyne-amino acid conjugate); Bos taurus [Dutta 2009]
- 2-phenyl-4H-3,1-benzoxazin-4-one (mixed-type inhibition); Bos taurus [Marasini 2017]
- 3,4-dichloroisocoumarin (complete inhibition at 0.2 mM); Rattus norvegicus [Miao 2008]
- 3,5-dichlorophenyl-6-(chloromethyl)-2-oxo-2H-1-benzopyran-3-carboxylate; Bos taurus [Pochet 2000]
- 3-bromophenyl-6-(chloromethyl)-2-oxo-2H-1-benzopyran-3-carboxylate; Bos taurus [Pochet 2000]
- 3-chloro-5-methoxyphenyl-6-(chloromethyl)-2-oxo-2H-1-benzopyran-3-carboxylate; Bos taurus [Pochet 2000]
- 3-chlorophenyl-6(acetoxymethyl)-2-oxo-2H-1-benzopyran-3-carboxylate; Bos taurus [Pochet 2000]
- 3-chlorophenyl-6-methyl-2-oxo-2H-1-benzopyran-3-carboxylate; Bos taurus [Pochet 2000]
- 3-fluorophenyl-6-(chloromethyl)-2-oxo-2H-1-benzopyran-3-carboxylate; Bos taurus [Pochet 2000]
- 3-methoxyphenyl-6-(chloromethyl)-2-oxo-2H-1-benzopyran-3-carboxylate; Bos taurus [Pochet 2000]
- 3-trifluoromethylphenyl-6-(chloromethyl)-2-oxo-2H-1-benzopyran-3-carboxylate; Bos taurus [Pochet 2000]
- 4-[(4-nitrophenyl)sulfonyl]-1,2,7,8-tetradehydro-3,4,5,6-tetrahydro-4-benzazecine; Bos taurus [Dutta 2009]
- 4-fluorophenylboronic acid; Bos taurus [Smoum 2003]
- 4-methyl-N-[2-(4-oxo-4H-3,1-benzoxazin-2-yl)phenyl]benzenesulfonamide (non-competitive inhibition); Bos taurus [Marasini 2017]
- 5'-demethoxyepiexcelsin (from Commiphora mukul, noncompetitive inhibitor); synthetic construct [Abbasi 2009]
- 7-chloro-2-(2-fluorophenyl)-4H-3,1-benzoxazin-4-one (mixed-type inhibition); Bos taurus [Marasini 2017]
- 7-chloro-2-(2-methylphenyl)-4H-3,1-benzoxazin-4-one (non-competitive inhibition); Bos taurus [Marasini 2017]
- 7-chloro-2-(4-nitrophenyl)-4H-3,1-benzoxazin-4-one (non-competitive inhibition); Bos taurus [Marasini 2017]
- 7-chloro-2-phenyl-4H-3,1-benzoxazin-4-one (non-competitive inhibition); Bos taurus [Marasini 2017]
- 7-hydroxycoumarin (0.78 mM, 50% inhibition); Bos taurus [Ghani 2001]
- Ac-Phe-Val-Thr-p-amino-L-phenylalanine-CHO; Bos taurus [Lesner 2009]
- Ac-Phe-Val-Thr-p-nitro-L-phenylalanine-CHO; Bos taurus [Lesner 2009]
- Ac-Phe-Val-Thr-Phe-CHO; Bos taurus [Lesner 2009]
- Ac-Phe-Val-Thr-pyridyl-L-alanine-CHO; Bos taurus [Lesner 2009]
- Ac-Phe-Val-Thr-Tyr-CHO; Bos taurus [Lesner 2009]
- Acacia confusa chymotrypsin inhibitor (large, dimeric 70 kDa chymotrypsin inhibitor with a molar ratio of inhibition between the chymotrypsin inhibitor and alpha-chymotrypsin of 2:1, which gives about 100% inhibition. The molar ratio of chymotrypsin inhibitor to chymotrypsin is usually 1:1. Its chymotrypsin inhibitory activity is stable from pH 3-10 and from 0-50°C. Exerts antiproliferative activity toward breast cancer MCF-7 cells); Homo sapiens [Lam 2010]
- Acacia plumosa trypsin inhibitor A (strong inhibition); Bos taurus [Lopes 2009b]
- Acacia plumosa trypsin inhibitor B (strong inhibition); Bos taurus [Lopes 2009b]
- Acacia plumosa trypsin inhibitor C (strong inhibition); Bos taurus [Lopes 2009b]
- aceto[2,6-bis[(butylthio-jS)methyl]phenyl-kappaC]-,(SP-4-3)-palladium(II); Homo sapiens [Fricker 2008]
- acetone (10-50%, significantly reduces residual activity to about 80 % at all tested concentrations); Panulirus interruptus [Bibo-Verdugo 2015]
- alpha-chymostatin (specific inhibitor); Diabrotica virgifera [Walters 2008]
- alpha1-Aantichymotrypsin (forms very long-lived, enzymatically inactive 1/1 compexes with its target); Bos taurus [O'Malley 2001]
- alpha2-Macroglobulin (nonspecific proteinase inhibitor); Bos taurus [Kolodziej 2002]
- Alzheimer's amyloid beta-protein precursor (engineering of inhibitors with altered specificities); Bos taurus [Scheidig 1997]
- an inhibitor from Arachis hypogaea; Bos taurus [Birk 1976]
- anti-trypsin-chymotrypsin A (highly potent serine protease inhibitor protein from Theromyzon tessulatum); Bos taurus [Chopin 2000]
- anti-trypsin-chymotrypsin B (highly potent serine protease inhibitor protein from Theromyzon tessulatum); Bos taurus [Chopin 2000]
- Aprotinin; Bos taurus, Camelus bactrianus, Camelus dromedarius [Al-Ajlan 1997, Al-Ajlan 2000]
- Aprotinin (partial inhibition at 0.1 mg/ml); Rattus norvegicus [Miao 2008]
- AVPGSWPW (octapeptide); Bos taurus [Singh 2005]
- basic pancreatic trypsin inhibitor; Bos taurus [Fioretti 1994]
- basic pancreatic trypsin inhibitor (engineering of inhibitors with altered specificities); Bos taurus [Scheidig 1997]
- basic pancreatic trypsin inhibitor (moderate inhibition at pH 8.3, mutants of basic pancreatic trypsin inhibitor, i.e. BPTI, that strongly inhibit alpha-chymotrypsin are obtained by affinity selection of an M13 phage displayed library of BPTI variants); Bos taurus [Kiczak 2001]
- Belactosin C (irreversible inhibitor); Homo sapiens [Nakamura 2009]
- benzamidine; Bos taurus [Ascenzi 1982]
- benzamidine (at 25°C, pH 8.0, in 50 mM Tris-HCl buffer and 10 mM CaCl2, inhibits chymotrypsin II, whereas chymotrypsin I is not inhibited); Sardinops caeruleus [Castillo-Yanez 2009]
- benzamidine (partially inhibits both chymotrypsin A and B. At room temperature, at 5 mM concentration, 60.3% and 62.5% residual activity for chymotrypsin A and B, respectively); Carassius auratus [Yang 2009]
- benzoxazinone (the presence of substituents on benzene ring reduces the inhibitory potential of benzoxazinone. The increased inhibitory potential due to fluoro group at phenyl substituent is observed followed by chloro and bromo substituents. Compounds with strong electron donating or withdrawing groups on phenyl substituent, show a good inhibitory potential at ortho > meta > para position. Kinetic studies show diverse types of inhibition, except uncompetitive-type inhibition); Bos taurus [Marasini 2017]
- benzyloxycarbonyl-Ala-Ala-Phe-glyoxal; Bos taurus [Spink 2007b]
- benzyloxycarbonyl-Ala-Pro-Phe-glyoxal; Bos taurus [Djurdjevic-Pahl 2002, Spink 2007b]
- benzyloxycarbonyl-Ala-Pro-Phe-glyoxal (extremely potent inhibitor); Bos taurus [Spink 2007a]
- benzyloxycarbonyl-Phe-glyoxal; Bos taurus [Djurdjevic-Pahl 2002]
- benzyloxycarbonyl-Pro-Phe-glyoxal; Bos taurus [Djurdjevic-Pahl 2002]
- BGTI1 (concentration 228 nM: 100% inhibition, concentration 456 nM: 97.8% inhibition, concentration 114 nM: 73.3% inhibition, concentration 57 nM: 41.3% inhibition. Inhibitor from Vigna mungo seeds); Bos taurus [Cheung 2009]
- BGTI2 (concentration 2188 nM: 53.3% inhibition, concentration 1094 nM: 28.9% inhibition, concentration 547 nM: 11.1% inhibition, concentration 273 nM: 6.7% inhibition. Inhibitor from Vigna mungo seeds); Bos taurus [Cheung 2009]
- BGTI3 (concentration 5000 nM: 36.7% inhibition, concentration 2500 nM: 22.3% inhibition, concentration 1250 nM: 10.0% inhibition, concentration 625 nM: 0.0% inhibition. Inhibitor from Vigna mungo seeds); Bos taurus [Cheung 2009]
- bis(2,3-dimethylphenyl) (1-[[(benzyloxy)carbonyl]amino]-2-phenylethyl)phosphonate (one of the most potent inhibitors of chymotrypsin within phosphonic analogs of phenylalanine); Bos taurus [Pietrusewicz 2009]
- bis(2-methylphenyl) (1-[[(benzyloxy)carbonyl]amino]-2-phenylethyl)phosphonate (one of the most potent inhibitors of chymotrypsin within phosphonic analogs of phenylalanine); Bos taurus [Pietrusewicz 2009]
- bis(3,4,5-trimethylphenyl) (1-[[(benzyloxy)carbonyl]amino]-2-phenylethyl)phosphonate; Bos taurus [Pietrusewicz 2009]
- bis(3,4-dimethylphenyl) (1-[[(benzyloxy)carbonyl]amino]-2-phenylethyl)phosphonate; Bos taurus [Pietrusewicz 2009]
- bis(3-chlorophenyl) (1-[[(benzyloxy)carbonyl]amino]-2-phenylethyl)phosphonate; Bos taurus [Pietrusewicz 2009]
- bis(4-chlorophenyl) (1-[[(benzyloxy)carbonyl]amino]-2-phenylethyl)phosphonate (one of the most potent inhibitors of chymotrypsin within phosphonic analogs of phenylalanine); Bos taurus [Pietrusewicz 2009]
- bis(4-methoxyphenyl) (1-[[(benzyloxy)carbonyl]amino]-2-phenylethyl)phosphonate (one of the most potent inhibitors of chymotrypsin within phosphonic analogs of phenylalanine); Bos taurus [Pietrusewicz 2009]
- bis(4-tert-butylphenyl) (1-[[(benzyloxy)carbonyl]amino]-2-phenylethyl)phosphonate (one of the most potent inhibitors of chymotrypsin within phosphonic analogs of phenylalanine); Bos taurus [Pietrusewicz 2009]
- bis[4-(propan-2-yl)phenyl] (1-[[(benzyloxy)carbonyl]amino]-2-phenylethyl)phosphonate (one of the most potent inhibitors of chymotrypsin within phosphonic analogs of phenylalanine); Bos taurus [Pietrusewicz 2009]
- bis[4-(sulfanylmethyl)phenyl] (1-[[(benzyloxy)carbonyl]amino]-2-phenylethyl)phosphonate; Bos taurus [Pietrusewicz 2009]
- black-eyed pea trypsin/chymotrypsin inhibitor (BTCI, is able to inhibit trypsin and chymotrypsin simultaneously by forming a stable ternary complex); Bos taurus [Esteves 2007]
- bovine basic panreatic trypsin inhibitor; Bos taurus [Cutruzzola 1993]
- Bovine pancreatic trypsin inhibitor (300fold stronger inhibition of alpha-chymotrypsin in the presence of 3 M NaCl); Bos taurus [Wesolowska 2001]
- Bowman-Birk inhibitor; Bos taurus [Yakoby 2004]
- BPTI (basic pancreatic trypsin inhibitor, inhibition of Chtr1 in 0.1 M Tris-HCl, pH 7.8. With 0.5 M NaCl no inhibition detected); Struthio camelus [Zelazko 2008]
- brein 3-O-myristate (0.000078 mM, 50% inhibition, noncompetitive inhibition); Bos taurus [Rajic 2001]
- brein 3-O-palmitate (0.000042 mM, 50% inhibition, noncompetitive inhibition); Bos taurus [Rajic 2001]
- broad bean trypsin-chymotrypsin inhibitor (7500 Da peptide isolated from from Vicia faba, almost complete inhibition at a molar ratio of 20); Bos taurus [Ye 2001]
- Cd2+ (partially inactivates both chymotrypsin A and B at concentrations of 1 and 5 mM. At room temperature, at 5 mM concentration, 76.8% and 49.7% residual activity for chymotrypsin A and B, respectively); Carassius auratus [Yang 2009]
- chicken ovomucoid inhibitor; Gallus gallus [Ryan 1965b]
- chloro[2,2'-(thio-kappaS)bis[ethanethiolato-kappaS]] oxorhenium(V); Homo sapiens [Fricker 2008]
- chymostatin; Bos taurus, Gadus morhua, Manduca sexta [Stein 1987, Asgeirsson 1991, Peterson 1995]
- chymostatin (0.01 mM, no residual activity); Sepia officinalis [Balti 2012]
- chymostatin (0.02 mM, complete loss of activity); Panulirus interruptus [Bibo-Verdugo 2015]
- chymostatin (competitive inhibition); Bos taurus [Marasini 2017]
- chymostatin (complete inhibition at 0.25 mM); Rattus norvegicus [Miao 2008]
- chymostatin (effectively inhibits both chymotrypsin A and B. At room temperature, at 0.01 mM concentration, no residual activity for both chymotrypsin A and B); Carassius auratus [Yang 2009]
- chymostatin (strong inhibitory effect in concentrations starting from 0.001 mM, 50% inhibition by 0.05 mM); Daphnia magna [von Elert 2004]
- CMTI I (Cucurbita maxima trypsin inhibitor, unusual interaction with the highly selective protein trypsin inhibitor from Cucurbita maxima, inhibition of Chtr1 in 0.1 M Tris-HCl, pH 7.8, with 0.5 M NaCl increased inhibitory effect); Struthio camelus [Zelazko 2008]
- CMTI IV (Cucurbita maxima trypsin inhibitor, unusual interaction with the highly selective protein trypsin inhibitor from Cucurbita maxima, inhibition of Chtr1 in 0.1 M Tris-HCl, pH 7.8, with 0.5 M NaCl increased inhibitory effect); Struthio camelus [Zelazko 2008]
- complex of vanadate and benzohydroxamic acid (competitive inhibitor of alpha-chymotrypsin, consisting of 1 mM vanadate and 2 mM benzohydroxamic acid); Bos taurus [Moulin 2007]
- CPGT I (Cucurbita pepo var. giramontia inhibitor, Chtr1 in 0.1 M Tris-HCl, pH 7.8: no inhibition. With 0.5 M NaCl inhibition observed); Struthio camelus [Zelazko 2008]
- CPTI IV (Cucurbita pepo inhibitor, Chtr1 in 0.1 M Tris-HCl, pH 7.8: no inhibition. With 0.5 M NaCl inhibition observed); Struthio camelus [Zelazko 2008]
- Cu2+ (5 mM, 1.4% residual activity); Sepia officinalis [Balti 2012]
- Cu2+ (5 mM, 80% residual activity); Pterygoplichthys disjunctivus [Villalba-Villalba 2013]
- Cu2+ (strongly inactivates both chymotrypsin A and B at concentrations of 1 and 5 mM. At room temperature, at 5 mM concentration, 0% and 2.5% residual activity for chymotrypsin A and B, respectively); Carassius auratus [Yang 2009]
- cyanopeptolin (Arg-containing cyanopeptolins inhibit trypsin at low IC50 values (0.00024-0.00026 mM)and show mild activity against chymotrypsin (IC50 0.0031-0.0038 mM), while Tyr-containing cyanopeptolins are selectively and potently active against chymotrypsin (IC50 0.00026 mM). Neither of the cyanopeptolins are active against thrombin, elastase or protein phosphatase 1. Two cyanopeptolins (CP962 and CP985) have no cytotoxic effects on MCF-7 breast cancer cells. Strong and selective activity of the new cyanopeptolin variants makes them potential candidates for the development of drugs against metabolic disorders and other diseases); Bos taurus [Mazur-Marzec 2018]
- cyanopeptolin 1020 (isolated from Nostoc edaphicum CCNP1411); Bos taurus [Mazur-Marzec 2018]
- cyanopeptolin 1027 (isolated from Nostoc edaphicum CCNP1411); Bos taurus [Mazur-Marzec 2018]
- cyanopeptolin 978 (isolated from Nostoc edaphicum CCNP1411); Bos taurus [Mazur-Marzec 2018]
- cyanopeptolin 985 (isolated from Nostoc edaphicum CCNP1411); Bos taurus [Mazur-Marzec 2018]
- cyanopeptolin 992 (isolated from Nostoc edaphicum CCNP1411); Bos taurus [Mazur-Marzec 2018]
- cyclo[-Gly-Arg-cyclo[-S-Cys-Thr-Lys-Ser-Ile-Pro-Pro-Ile-Cys-S-]-Phe-Pro-Asp-] (sunflower trypsin inhibitor, SFTI-1); Bos taurus [Legowska 2009]
- cycloart-24-ene-3beta-ol (0.00014 mM, 50% inhibition, noncompetitive inhibition); Bos taurus [Rajic 2001]
- cyclododecyl-6-(chloromethyl)-2-oxo-2H-1-benzopyran-3-carboxylate; Bos taurus [Pochet 2000]
- cyclohexyl-6-(chloromethyl)-2-oxo-2H-1-benzopyran-3-carboxylate; Bos taurus [Pochet 2000]
- CyPTI VII (trypsin inhibitors from Cyclanthera pedata, Chtr1 in 0.1 M Tris-HCl, pH 7.8: no inhibition. With 0.5 M NaCl inhibition observed); Struthio camelus [Zelazko 2008]
- Cys; Gadus morhua [Asgeirsson 1991]
- dammara-20,24-dien-3beta-ol (0.00013 mM, 50% inhibition, competitive inhibition); Bos taurus [Rajic 2001]
- DFP; Mus musculus, Manduca sexta [von Deimling 1991, Peterson 1995]
- DFP (0.1 mM, 6.3% residual activity); Sepia officinalis [Balti 2012]
- diphenyl (1-[[(benzyloxy)carbonyl]amino]-2-phenylethyl)phosphonate; Bos taurus [Pietrusewicz 2009]
- DMSO (10% DMSO decreases the activity to 85%. 30% DMSO reduces the activity to about 70%, and 50% DMSO reduces the activity to about 45%); Panulirus interruptus [Bibo-Verdugo 2015]
- EDTA (10 mM, 50% loss of activity); Thermotoga maritima [Hicks 1998]
- EDTA (5 mM, 580.7% residual activity); Pterygoplichthys disjunctivus [Villalba-Villalba 2013]
- EDTA (at 25°C, pH 8.0, in 50 mM Tris-HCl buffer and 10 mM CaCl2, inhibits chymotrypsin II, whereas chymotrypsin I is not inhibited); Sardinops caeruleus [Castillo-Yanez 2009]
- EDTA (shows minimal inhibitory effect on both chymotrypsin A and B. At room temperature, at 1 mM concentration, 99% and 97% residual activity for chymotrypsin A and B, respectively); Carassius auratus [Yang 2009]
- Eglin c; Bos taurus [Cutruzzola 1993]
- epiexcelsin (from Commiphora mukul, noncompetitive inhibitor); synthetic construct [Abbasi 2009]
- faradiol 3-O-myristate (0.000032 mM, 50% inhibition, noncompetitive inhibition); Bos taurus [Rajic 2001]
- faradiol 3-O-palmitate (0.000072 mM, 50% inhibition, noncompetitive inhibition); Bos taurus [Rajic 2001]
- Fe2+ (5 mM, 6% residual activity); Sepia officinalis [Balti 2012]
- Fe2+ (5 mM, 73% residual activity); Pterygoplichthys disjunctivus [Villalba-Villalba 2013]
- Fe2+ (strongly inactivates both chymotrypsin A and B at concentrations of 1 and 5 mM. At room temperature, at 5 mM concentration, 14.6% and 21.1% residual activity for chymotrypsin A and B, respectively); Carassius auratus [Yang 2009]
- GAW (tripeptide); Bos taurus [Singh 2005]
- Gly-Arg-cyclo[-S-Cys-Thr-Pal-Ser-Ile-Pro-Pro-Ile-Cys-S-]-Phe-Pro-Asp; Bos taurus [Legowska 2009]
- Gly-Arg-cyclo[-S-Cys-Thr-Phe(p-CH3)-Ser-Ile-Pro-Pro-Ile-Cys-S-]-Phe-Pro-Asp; Bos taurus [Legowska 2009]
- Gly-Arg-cyclo[-S-Cys-Thr-Phe(p-F)-Ser-Ile-Pro-Pro-Ile-Cys-S-]-Phe-Pro-Asp; Bos taurus [Legowska 2009]
- Gly-Arg-cyclo[-S-Cys-Thr-Phe(p-guanidine)-Ser-Ile-Pro-Pro-Ile-Cys-S-]-Phe-Pro-Asp; Bos taurus [Legowska 2009]
- Gly-Arg-cyclo[-S-Cys-Thr-Phe(p-NH2)-Ser-Ile-Pro-Pro-Ile-Cys-S-]-Phe-Pro-Asp; Bos taurus [Legowska 2009]
- Gly-Arg-cyclo[-S-Cys-Thr-Phe(p-NO2)-Ser-Ile-Pro-Pro-Ile-Cys-S-]-Phe-Pro-Asp; Bos taurus [Legowska 2009]
- Gly-Arg-cyclo[-S-Cys-Thr-Tyr-Ser-Ile-Pro-Pro-Ile-Cys-S-]-Phe-Pro-Asp; Bos taurus [Legowska 2009]
- Hg2+ (5 mM, 12% residual activity); Sepia officinalis [Balti 2012]
- Hg2+ (5 mM, 44% residual activity); Pterygoplichthys disjunctivus [Villalba-Villalba 2013]
- IVNGEEAVPGSWPW (autocatalytically produced 14-residue fragment from a three-phase-partitioning-treated chymotrypsin); Bos taurus [Singh 2005]
- Leu-Phe-p-fluorophenylmethylamide (strong inhibition); Bos taurus [Komada 2002]
- lima bean inhibitor; Gallus gallus, Bos taurus, Camelus bactrianus [Ryan 1965b, Al-Ajlan 1997]
- Lima bean trypsin inhibitor; Bos taurus, Camelus dromedarius [Al-Ajlan 2000]
- lup-20(29)-ene-3beta,16beta-diol (0.00012 mM, 50% inhibition, competitive inhibition); Bos taurus [Rajic 2001]
- LUTI (Linum usitatissimum inhibitor, inhibition of Chtr1 in 0.1 M Tris-HCl, pH 7.8, with 0.5 M NaCl increased inhibitory effect); Struthio camelus [Zelazko 2008]
- maniladiol 3-O-myristate (0.000078 mM, 50% inhibition, competitive inhibition); Bos taurus [Rajic 2001]
- maniladiol 3-O-palmitate (0.000084 mM, 50% inhibition, noncompetitive inhibition); Bos taurus [Rajic 2001]
- methyl-4-hydroxy-4-[1-(phenylsulfonyl)pyrrol-2-yl]butanoate (0.0125 mg/ml, 10% inhibition); Bos taurus [Abell 2001]
- MG-132 (reversible inhibitor); Homo sapiens [Nakamura 2009]
- micropeptin 478-A (potent inhibitor); synthetic construct [Gesner-Apter 2009]
- micropeptin 478-B (moderate inhibitor); synthetic construct [Gesner-Apter 2009]
- micropeptin HU1021 (weak inhibitor); synthetic construct [Gesner-Apter 2009]
- micropeptin HU1041 (weak inhibitor); synthetic construct [Gesner-Apter 2009]
- micropeptin HU1069 (weak inhibitor); synthetic construct [Gesner-Apter 2009]
- micropeptin HU895A (moderate inhibitor); synthetic construct [Gesner-Apter 2009]
- micropeptin HU895B (potent inhibitor); synthetic construct [Gesner-Apter 2009]
- micropeptin HU909 (potent inhibitor); synthetic construct [Gesner-Apter 2009]
- micropeptin HU975 (moderate inhibitor); synthetic construct [Gesner-Apter 2009]
- micropeptin HU989 (moderate inhibitor); synthetic construct [Gesner-Apter 2009]
- mixed monolayer protected gold cluster (anionically functionalized amphiphilic nanoparticles); Bos taurus [Fischer 2002]
- Mn2+ (partially inactivates both chymotrypsin A and B at concentrations of 1 and 5 mM. At room temperature, at 5 mM concentration, 85.3% and 48.9% residual activity for chymotrypsin A and B, respectively); Carassius auratus [Yang 2009]
- N-(2-acetylphenyl)-N'-(3-methylphenyl) urea; Bos taurus [Perveen 2014]
- N-(2-methylphenyl)-2-oxo-1-pyrrolidine carboxamide (most active inhibitor); Bos taurus [Perveen 2014]
- N-(tert-butoxycarbonyl)-L-alanyl-N-[4-[2-(3-oxoprop-1-yn-1-yl)phenyl]but-3-yn-1-yl]-L-phenylalaninamide (enediyne-amino acid conjugate); Bos taurus [Dutta 2009]
- N-(tert-butoxycarbonyl)-L-alanyl-N5-[(1R)-1-(dihydroxyboranyl)-3-methylbutyl]-N1-(naphthalen-2-ylmethyl)-L-glutamamide (irreversible inhibitor); Homo sapiens [Nakamura 2009]
- N-(tert-butoxycarbonyl)-L-alanyl-N6-[(1R)-1-(dihydroxyboranyl)-3-methylbutyl]-N-(naphthalen-2-ylmethyl)-6-oxo-L-lysinamide (irreversible inhibitor); Homo sapiens [Nakamura 2009]
- N-(tert-butoxycarbonyl)-L-leucyl-N5-[(1R)-1-(dihydroxyboranyl)-3-methylbutyl]-N1-(naphthalen-2-ylmethyl)-L-glutamamide (irreversible inhibitor); Homo sapiens [Nakamura 2009]

References:
[Stein 1987] Stein, R.L.; Strimpler, A.M. Slow-binding inhibition of chymotrypsin and cathepsin G by the peptide aldehyde chymostatin (1987), Biochemistry, 26, 2611-2615.
[Ryan 1965b] Ryan, C.A.; Clary, J.J.; Tomimatsu, Y. Chicken chymotrypsin and turkey trypsin. Part II: Physical and enzymatic properties (1965), Arch. Biochem. Biophys., 110, 175-183.
[Ascenzi 1982] Ascenzi, P.; Menegatti, E.; Guarneri, M.; Bortolotti, F.; Antonini, E. Catalytic properties of serine proteases. 2. Comparison between human urinary kallikrein and human urokinase, bovine beta-trypsin, bovine thrombin, and bovine alpha-chymotrypsin (1982), Biochemistry, 21, 2483-2490.
[Scheidig 1997] Scheidig, A.J.; Hynes, T.R.; Pelletier, L.A.; Wells, J.A.; Kossiakoff, A.A. Crystal structures of bovine chymotrypsin and trypsin complexed to the inhibitors domain of Alzheimer's amyloid beta-protein precursor (APPI) and basic pancreatic trypsin inhibitor (BPTI): engineering of inhibitors with altered specificities (1997), Protein Sci., 6, 1806-1824.
[Asgeirsson 1991] Asgeirsson, B.; Bjarnason, J.B. Structural and kinetic properties of chymotrypsin from atlantic cod (Gadus morhua). Comparison with bovine chymotrypsin (1991), Comp. Biochem. Physiol. B, 99B, 327-335.
[von Deimling 1991] von Deimling, O.H.; Gr๖ning, J.; Gaa, A. Genetic and biochemical characterization of a new chymotrypsin isozyme of the house mouse, CTRA-1 (1991), Biochem. Genet., 29, 545-557.
[Al-Ajlan 1997] Al-Ajlan, A.; Bailey, G.S. Purification and partial characterization of camel anionic chymotrypsin (1997), Arch. Biochem. Biophys., 348, 363-368.
[Cutruzzola 1993] Cutruzzola, F.; Ascenzi, P.; Barra, D.; Bolognesi, M.; Menegatti, E.; Sarti, P.; Schnebli, H.P.; Tomova, S.; Amiconi, G. Selective oxidation of Met-192 in bovine alpha-chymotrypsin. Effect on catalytic and inhibitor binding properties (1993), Biochim. Biophys. Acta, 1161, 201-208.
[Peterson 1995] Peterson, A.M.; Fernando, G.J.P.; Wells, M.A. Purification, characterization and cDNA sequence of an alkaline chymotrypsin from the midgut of Manduca sexta (1995), Insect Biochem. Mol. Biol., 25, 765-774.
[Fioretti 1994] Fioretti, E.; Angeletti, M.; Lupidi, G.; Coletta, M. Heterotropic modulation of the protease-inhibitor-recognition process. Cations effect the binding properties of alpha-chymotrypsin (1994), Eur. J. Biochem., 225, 459-465.
[Birk 1976] Birk, Y. A trypsin and chymotrypsin inhibitor from groundnuts (Arachis hypogaea) (1976), Methods Enzymol., 45, 716-722.
[Ye 2001] Ye, X.Y.; Ng, T.B.; Rao, P.F. A Bowman-Birk-type trypsin-chymotrypsin inhibitor from broad beans (2001), Biochem. Biophys. Res. Commun., 289, 91-96.
[Djurdjevic-Pahl 2002] Djurdjevic-Pahl, A.; Hewage, C.; Malthouse, J.P. 13C-NMR study of the inhibition of delta-chymotrypsin by a tripeptide-glyoxal inhibitor (2002), Biochem. J., 362, 339-347.
[Wesolowska 2001] Wesolowska, O.; Krokoszynska, I.; Krowarsch, D.; Otlewski, J. Enhancement of chymotrypsin-inhibitor/substrate interactions by 3 M NaCl (2001), Biochim. Biophys. Acta, 1545, 78-85.
[Kiczak 2001] Kiczak, L.; Kasztura, M.; Koscielska-Kasprzak, K.; Dadlez, M.; Otlewski, J. Selection of potent chymotrypsin and elastase inhibitors from M13 phage library of basic pancreatic trypsin inhibitor (BPTI) (2001), Biochim. Biophys. Acta, 1550, 153-163.
[Smoum 2003] Smoum, R.; Rubinstein, A.; Srebnik, M. A study of the effect on nucleophilic hydrolytic activity of pancreatic elastase, trypsin, chymotrypsin, and leucine aminopeptidase by boronic acids in the presence of arabinogalactan: a subsequent study on the hydrolytic activity of chymotrypsin by boronic acids in the presence of mono-, di-, and trisaccharides (2003), Bioorg. Chem., 31, 464-474.
[Pochet 2000] Pochet, L.; Doucet, C.; Dive, G.; Wouters, J.; Masereel, B.; Reboud-Ravaux, M.; Pirotte, B. Coumarinic derivatives as mechanism-based inhibitors of alpha-chymotrypsin and human leukocyte elastase (2000), Bioorg. Med. Chem., 8, 1489-1501.
[Abell 2001] Abell, A.D.; Nabbs, B.K. Ring-deactivated hydroxymethylpyrroles as inhibitors of alpha-chymotrypsin (2001), Bioorg. Med. Chem., 9, 621-628.
[Yakoby 2004] Yakoby, N.; Raskin, I. A simple method to determine trypsin and chymotrypsin inhibitory activity (2004), J. Biochem. Biophys. Methods, 59, 241-251.
[O'Malley 2001] O'Malley, K.M.; Cooperman, B.S. Formation of the covalent chymotrypsin.antichymotrypsin complex involves no large-scale movement of the enzyme (2001), J. Biol. Chem., 276, 6631-6639.
[Kolodziej 2002] Kolodziej, S.J.; Wagenknecht, T.; Strickland, D.K.; Stoops, J.K. The three-dimensional structure of the human alpha 2-macroglobulin dimer reveals its structural organization in the tetrameric native and chymotrypsin alpha 2-macroglobulin complexes (2002), J. Biol. Chem., 277, 28031-28037.
[Chopin 2000] Chopin, V.; Stefano, G.; Salzet, M. Biochemical evidence of specific trypsin-chymotrypsin inhibitors in the rhynchobdellid leech, Theromyzon tessulatum (2000), J. Enzyme Inhib., 15, 367-379.
[Ghani 2001] Ghani, U.; Ng, K.K.; Atta ur, R.; Choudhary, M.I.; Ullah, N.; James, M.N. Crystal structure of gamma-chymotrypsin in complex with 7-hydroxycoumarin (2001), J. Mol. Biol., 314, 519-525.
[Al-Ajlan 2000] Al-Ajlan, A.; Bailey, G.S. Purification and characterization of cationic chymotrypsin from the pancreas of the Arabian camel (Camelus dromedarius) (2000), Mol. Cell. Biochem., 203, 73-78.
[Komada 2002] Komada, A.; Yamauchi, Y.; Ikesue, K.; Fujita, T.; Nose, T.; Sakaguchi, K.; Shimohigashi, Y. Characteristic intra- and intermolecular interactions of dipeptide-chymotrypsin complex as specific structural essentials for enzyme inhibition (2002), Pept. Sci., 38, 179-182.
[Rajic 2001] Rajic, A.; Akihisa, T.; Ukiya, M.; Yasukawa, K.; Sandeman, R.M.; Chandler, D.S.; Polya, G.M. Inhibition of trypsin and chymotrypsin by anti-inflammatory triterpenoids from Compositae flowers (2001), Planta Med., 67, 599-604.
[Fischer 2002] Fischer, N.O.; McIntosh, C.M.; Simard, J.M.; Rotello, V.M. Inhibition of chymotrypsin through surface binding using nanoparticle-based receptors (2002), Proc. Natl. Acad. Sci. USA, 99, 5018-5023.
[von Elert 2004] von Elert, E.; Agrawal, M.K.; Gebauer, C.; Jaensch, H.; Bauer, U.; Zitt, A. Protease activity in gut of Daphnia magna: evidence for trypsin and chymotrypsin enzymes (2004), Comp. Biochem. Physiol. B Biochem. Mol. Biol., 137, 287-296.
[Singh 2005] Singh, N.; Jabeen, T.; Sharma, S.; Roy, I.; Gupta, M.N.; Bilgrami, S.; Somvanshi, R.K.; Dey, S.; Perbandt, M.; Betzel, C.; Srinivasan, A.; Singh, T.P. Detection of native peptides as potent inhibitors of enzymes. Crystal structure of the complex formed between treated bovine alpha-chymotrypsin and an autocatalytically produced fragment, IIe-Val-Asn-Gly-Glu-Glu-Ala-Val-Pro-Gly-Ser-Trp-Pro-Trp, at 2.2 angstroms resolution (2005), FEBS J., 272, 562-572.
[Esteves 2007] Esteves, G.F.; Teles, R.C.; Cavalcante, N.S.; Neves, D.; Ventura, M.M.; Barbosa, J.A.; de Freitas, S.M. Crystallization, data collection and processing of the chymotrypsin-BTCI-trypsin ternary complex (2007), Acta Crystallogr. Sect. F, 63, 1087-1090.
[Walters 2008] Walters, F.S.; Stacy, C.M.; Lee, M.K.; Palekar, N.; Chen, J.S. An engineered chymotrypsin/cathepsin G site in domain I renders Bacillus thuringiensis Cry3A active against Western corn rootworm larvae (2008), Appl. Environ. Microbiol., 74, 367-374.
[Spink 2007a] Spink, E.; Hewage, C.; Malthouse, J.P. Determination of the structure of tetrahedral transition state analogues bound at the active site of chymotrypsin using 18O and 2H isotope shifts in the 13C NMR spectra of glyoxal inhibitors (2007), Biochemistry, 46, 12868-12874.
[Moulin 2007] Moulin, A.; Bell, J.H.; Pratt, R.F.; Ringe, D. Inhibition of chymotrypsin by a complex of ortho-vanadate and benzohydroxamic acid: structure of the inert complex and its mechanistic interpretation (2007), Biochemistry, 46, 5982-5990.
[Spink 2007b] Spink, E.; Cosgrove, S.; Rogers, L.; Hewage, C.; Malthouse, J.P. 13C and 1H NMR studies of ionizations and hydrogen bonding in chymotrypsin-glyoxal inhibitor complexes (2007), J. Biol. Chem., 282, 7852-7861.
[Miao 2008] Miao, Q.; Sun, Y.; Wei, T.; Zhao, X.; Zhao, K.; Yan, L.; Zhang, X.; Shu, H.; Yang, F. Chymotrypsin B cached in rat liver lysosomes and involved in apoptotic regulation through a mitochondrial pathway (2008), J. Biol. Chem., 283, 8218-8228.
[Legowska 2009] Legowska, A.; Debowski, D.; Lesner, A.; Wysocka, M.; Rolka, K. Introduction of non-natural amino acid residues into the substrate-specific P(1) position of trypsin inhibitor SFTI-1 yields potent chymotrypsin and cathepsin G inhibitors (2009), Bioorg. Med. Chem., 17, 3302-3307.
[Zelazko 2008] Zelazko, M.; Chrzanowska, J.; Polanowski, A. Pancreatic proteolytic enzymes of ostrich purified on immobilized protein inhibitors. Characterization of a new form of chymotrypsin (Chtr1) (2008), Comp. Biochem. Physiol. B, 151, 102-109.
[Cheung 2009] Cheung, A.H.; Wong, J.H.; Ng, T.B. Trypsin-chymotrypsin inhibitors from Vigna mungo seeds (2009), Protein Pept. Lett., 16, 277-284.
[Lesner 2009] Lesner, A.; Wysocka, M.; Solek, M.; Legowska, A.; Rolka, K. Low-molecular-weight aldehyde inhibitors of cathepsin g (2009), Protein Pept. Lett., 16, 408-410.
[Fricker 2008] Fricker, S.P.; Mosi, R.M.; Cameron, B.R.; Baird, I.; Zhu, Y.; Anastassov, V.; Cox, J.; Doyle, P.S.; Hansell, E.; Lau, G.; Langille, J.; Olsen, M.; Qin, L.; Skerlj, R.; Wong, R.S.; Santucci, Z.; McKerrow, J.H. Metal compounds for the treatment of parasitic diseases (2008), J. Inorg. Biochem., 102, 1839-1845.
[Nakamura 2009] Nakamura, H.; Watanabe, M.; Ban, H.S.; Nabeyama, W.; Asai, A. Synthesis and biological evaluation of boron peptide analogues of Belactosin C as proteasome inhibitors (2009), Bioorg. Med. Chem. Lett., 19, 3220-3224.
[Dutta 2009] Dutta, S.; Basak, A.; Dasgupta, S. Design and synthesis of enediyne-peptide conjugates and their inhibiting activity against chymotrypsin (2009), Bioorg. Med. Chem., 17, 3900-3908.
[Castillo-Yanez 2009] Castillo-Yanez, F.; Pacheco-Aguilar, R.; Lugo-Sanchez, M.; Garcia-Sanchez, G.; Quintero-Reyes, I. Biochemical characterization of an isoform of chymotrypsin from the viscera of Monterey sardine (Sardinops sagax caerulea), and comparison with bovine chymotrypsin (2009), Food Chem., 112, 634-639.
[Yang 2009] Yang, F.; Su, W.; Lu, B.; Wu, T.; Sun, L.; Hara, K.; Cao, M. Purification and characterization of chymotrypsins from the hepatopancreas of crucian carp (Carassius auratus) (2009), Food Chem., 116, 860-866.
[Abbasi 2009] Abbasi, M.A.; Lodhi, M.A.; Ahmad, V.U.; Choudhary, M.I. Kinetics studies on the lignan class of natural compounds that inhibits alpha-chymotrypsin (2009), J. Asian Nat. Prod. Res., 11, 933-939.
[Pietrusewicz 2009] Pietrusewicz, E.; Sienczyk, M.; Oleksyszyn, J. Novel diphenyl esters of peptidyl alpha-aminoalkylphosphonates as inhibitors of chymotrypsin and subtilisin (2009), J. Enzyme Inhib. Med. Chem., 24, 1229-1236.
[Gesner-Apter 2009] Gesner-Apter, S.; Carmeli, S. Protease inhibitors from a water bloom of the cyanobacterium Microcystis aeruginosa (2009), J. Nat. Prod., 72, 1429-1436.
[Lopes 2009b] Lopes, J.L.; Valadares, N.F.; Moraes, D.I.; Rosa, J.C.; Araujo, H.S.; Beltramini, L.M. Physico-chemical and antifungal properties of protease inhibitors from Acacia plumosa (2009), Phytochemistry, 70, 871-879.
[Lam 2010] Lam, S.K.; Ng, T.B. A dimeric high-molecular-weight chymotrypsin inhibitor with antitumor and HIV-1 reverse transcriptase inhibitory activities from seeds of Acacia confusa (2010), Phytomedicine, 17, 621-625.
[Villalba-Villalba 2013] Villalba-Villalba, A.G.; Ramirez-Suarez, J.C.; Pacheco-Aguilar, R.; Valenzuela-Soto, E.M.; Lugo-Sanchez, M.E.; Figueroa-Soto, C.G. Purification and characterization of chymotrypsin from viscera of vermiculated sailfin catfish, Pterygoplichthys disjunctivus, Weber, 1991 (2013), Fish Physiol. Biochem., 39, 121-130.
[Balti 2012] Balti, R.; Bougherra, F.; Bougatef, A.; Hayet, B.; Nedjar-Arroume, N.; Dhulster, P.; Guillochon, D.; Nasri, M. Chymotrypsin from the hepatopancreas of cuttlefish (Sepia officinalis) with high activity in the hydrolysis of long chain peptide substrates: Purification and biochemical characterisation (2012), Food Chem., 130, 475-484.
[Perveen 2014] Perveen, S.; Mustafa, S.; Latif, M.; Iqbal, L.; Usmani, T.; Khan, K.; Voelter, W. Unsymmetrical 1,3-disubstituted urea derivatives as alpha-chymotrypsin inhibitors (2014), Med. Chem. Res., 23, 3585-3592.
[Hicks 1998] Hicks, P.; Rinker, K.; Baker, J.; Kelly, R. Homomultimeric protease in the hyperthermophilic bacterium Thermotoga maritima has structural and amino acid sequence homology to bacteriocins in mesophilic bacteria (1998), FEBS Lett., 440, 393-398 .
[Marasini 2017] Marasini, B.P.; Rahim, F.; Perveen, S.; Karim, A.; Mohammed Khan, K.; Atta-Ur-Rahman, K.; Choudhary, M.I. Synthesis, structure-activity relationships studies of benzoxazinone derivatives as alpha-chymotrypsin inhibitors (2017), Bioorg. Chem., 70, 210-221 .
[Bibo-Verdugo 2015] Bibo-Verdugo, B.; Rojo-Arreola, L.; Navarrete-del-Toro, M.A.; Garcia-Carreno, F. A chymotrypsin from the digestive tract of California Spiny Lobster, Panulirus interruptus purification and biochemical characterization (2015), Mar. Biotechnol., 17, 416-427 .
[Mazur-Marzec 2018] Mazur-Marzec, H.; Fidor, A.; Ceglowska, M.; Wieczerzak, E.; Kropidlowska, M.; Goua, M.; Macaskill, J.; Edwards, C. Cyanopeptolins with trypsin and chymotrypsin inhibitory activity from the cyanobacterium Nostoc edaphicum CCNP1411 (2018), Mar. Drugs, 16, E220 .
[Komissarov 2017] Komissarov, I.; Kuchierskaya, A.; Sirotkin, V. Residual activity of alpha-chymotrypsin in water-1,2-propanediol mixtures (2017), Organic Solvents: Properties Applications and Health Effects, 1, 73-91 .